Category: Liver Cirrhosis
Organism: Homo sapiens
Source: DisGeNet, disease

Members (88):
- A2M, ABCB4, ACTA2, ADRA1A, AGT, ALAD, ALB, ANKS6, ARNT, ARRB1, ATP7B, C1QB, CCL2, CCN2, CD14, CD9, CHRM3, CNR1, CNR2, COL1A1, COL1A2, COL3A1, COL5A2, COMMD1, CP, CTNNB1, CYBA, CYP1A2, CYP27A1, CYP2R1, DHCR7, F2, F2R, F3, F5, FBN1, FGF2, FGF7, FGFR2, FLT1, GC, HDAC2, HGF, HSD11B2, IFNA13, IGFBP1, IGFBP2, IL6, JUND, KRT18
- KRT8, LAMC2, LGALS1, LGALS3BP, LOX, LUM, MMP2, NFE2L2, NPC1, NPPA, PCOLCE, PLAU, PLOD2, REN, RGN, SERPINA1, SERPINA6, SERPING1, SERPINH1, SLC13A4, SLC17A2, SLC22A8, SLC30A10, SMAD3, SPARC, SPP1, STAT1, TAGLN2, TGFB1, TGFBR1, THBS1, TMEM67, TNFRSF1B, TRPM7, UNC93B1, VEGFA, VIM, VTN